a holo acp domain within [CurI pks] (cpd48691) in ModelSEED biochemistry

formula C14H26N3O8PR2S, charge 0; SMILES *[NH2+][C@@H](COP(=O)([O-])OCC(C)(C)[C@@H](O)C(=O)NCCC(=O)NCCS)C(*)=O

MetaCyc CurI-ACP-Domain

Formed in:
- NADPH + S-Adenosyl-L-methionine + H+ + Malonyl-CoA + curacin intermediate-[CurI pks] + a holo acp domain within [CurJ pks] <=> 2 H2O + NADP + CoA + CO2 + S-Adenosyl-homocysteine + curacin intermediate-[CurJ pks] + a holo acp domain within [CurI pks] (rxn58142)
Consumed in:
- NADPH + 2 H+ + Malonyl-CoA + curacin intermediate-[CurH pks] + a holo acp domain within [CurI pks] <=> NADP + CoA + CO2 + curacin intermediate-[CurI pks] + a holo acp domain within [CurH pks] (rxn57809)